MNXR135534: aldehyde:ferredoxin oxidoreductase

Reaction: Acid (MNXM162495) + 2 a reduced ferredoxin [iron-sulfur] cluster (MNXM169) = 2 an oxidized ferredoxin [iron-sulfur] cluster (MNXM178) + an aldehyde (MNXM277) + H2O (WATER)
Not balanced or not checked.
Compounds:
- Acid (MNXM162495; keggC:C00174)
- a reduced ferredoxin [iron-sulfur] cluster (MNXM169; metacycM:Reduced-ferredoxins), Fe2S2*8, charge 1, SMILES [*][*][Fe+2]1([*][*])[S-2][Fe+3]([*][*])([*][*])[S-2]1
- an oxidized ferredoxin [iron-sulfur] cluster (MNXM178; metacycM:Oxidized-ferredoxins), Fe2S2*8, charge 2, SMILES [*][*][Fe+3]1([*][*])[S-2][Fe+3]([*][*])([*][*])[S-2]1
- an aldehyde (MNXM277; chebi:17478), CHO*, charge 0, SMILES [*]C=O
- H2O (WATER; mnx:WATER), H2O, charge 0, SMILES [H]O[H]
EC numbers: 1.2.7.5 (aldehyde ferredoxin oxidoreductase)

The same reaction in each source database:
- ModelSEED rxn07190 (aldehyde:ferredoxin oxidoreductase; R07158): H2O + RCHO + 2 Oxidizedferredoxin = 2 H+ + 2 Reducedferredoxin + Acid
